Transport, Extracellular in an unnamed organism
Subsystem of Thomas2014 - The effect of aspirin resistance on platelet metabolism (constraint-based modelling) (BioModels MODEL1401290000), a genome-scale metabolic model of an unnamed organism. It holds 124 reactions and 89 genes.

1. xenobiotic transport
   4-Nitrophenyl sulfate extracellular [extracellular space] ⇌ 4-Nitrophenyl sulfate cytosol [cytosol]

2. xenobiotic transport
   4-Nitrophenol extracellular [extracellular space] ⇌ 4-Nitrophenol cytosol [cytosol]

3. 5-Methyltetrahydrofolate transport via receptor binding and protolysis
   5-Methyltetrahydrofolate extracellular [extracellular space] ⇌ 5-Methyltetrahydrofolate cytosol [cytosol]
   Genes: 2348

4. 5-methyltetrahydrofolate transport via anion exchange
   hydroxide ion cytosol [cytosol] + 5-Methyltetrahydrofolate extracellular [extracellular space] ⇌ 5-Methyltetrahydrofolate cytosol [cytosol] + hydroxide ion extracellular [extracellular space]
   Genes: 6573

5. chloride transport via hydroxide countertransport (2:1)
   hydroxide ion cytosol [cytosol] + 2 Chloride extracellular [extracellular space] ⇌ hydroxide ion extracellular [extracellular space] + 2 Chloride cytosol [cytosol]
   Genes: 65010

6. bicarbonate transport (Cl-/HCO3- exchange)
   Bicarbonate extracellular [extracellular space] + Chloride cytosol [cytosol] ⇌ Chloride extracellular [extracellular space] + Bicarbonate cytosol [cytosol]
   Genes: 6521 or 6522

7. sulfate transport via chloride countertransport (2:1)
   2 Sulfate extracellular [extracellular space] + Chloride cytosol [cytosol] ⇌ 2 Sulfate cytosol [cytosol] + Chloride extracellular [extracellular space]
   Genes: 65010

8. sulfate transport via bicarbonate countertransport
   2 Bicarbonate cytosol [cytosol] + Sulfate extracellular [extracellular space] ⇌ Sulfate cytosol [cytosol] + 2 Bicarbonate extracellular [extracellular space]
   Genes: 284129 or 115111 or 115019 or 1836 or 10861 or 116369 or 1811

9. bilirubin transport via bicarbonate countertransport
   Bicarbonate cytosol [cytosol] + Bilirubin extracellular [extracellular space] ⇌ Bilirubin cytosol [cytosol] + Bicarbonate extracellular [extracellular space]
   Genes: 10599

10. bicarbonate transport (Na/HCO3 cotransport)
   Bicarbonate extracellular [extracellular space] + Sodium extracellular [extracellular space] ⇌ Bicarbonate cytosol [cytosol] + Sodium cytosol [cytosol]
   Genes: 9497

11. prostaglandin transport via bicarbonate countertransport
   Bicarbonate cytosol [cytosol] + Prostaglandin D2 extracellular [extracellular space] ⇌ Prostaglandin D2 cytosol [cytosol] + Bicarbonate extracellular [extracellular space]
   Genes: 6578

12. L-ascorbate transport via proton symport
   Sodium extracellular [extracellular space] + L-Ascorbate extracellular [extracellular space] ⇌ L-Ascorbate cytosol [cytosol] + Sodium cytosol [cytosol]
   Genes: 9962

13. L-ascorbate transport via facilitated diffusion
   L-Ascorbate extracellular [extracellular space] ⇌ L-Ascorbate cytosol [cytosol]

14. L-aspartate transport via Na, H symport and K antiport
   L-Aspartate extracellular [extracellular space] + 3 Sodium extracellular [extracellular space] + potassium cytosol [cytosol] + H+ extracellular [extracellular space] ⇌ potassium extracellular [extracellular space] + 3 Sodium cytosol [cytosol] + H+ cytosol [cytosol] + L-Aspartate cytosol [cytosol]
   Genes: 6505

15. acetate reversible transport via proton symport
   Acetate extracellular [extracellular space] + H+ extracellular [extracellular space] ⇌ H+ cytosol [cytosol] + Acetate cytosol [cytosol]

16. L-lactate reversible transport via proton symport
   H+ extracellular [extracellular space] + L-Lactate extracellular [extracellular space] ⇌ L-Lactate cytosol [cytosol] + H+ cytosol [cytosol]
   Genes: 9194 or 9123

17. phosphate mitochondrial transport via proton symport
   Phosphate cytosol [cytosol] + 2 H+ cytosol [cytosol] ⇌ Phosphate mitochondria [mitochondrion] + 2 H+ mitochondria [mitochondrion]

18. pyruvate reversible transport via proton symport
   H+ extracellular [extracellular space] + Pyruvate extracellular [extracellular space] ⇌ Pyruvate cytosol [cytosol] + H+ cytosol [cytosol]
   Genes: 9194 or 9123

19. Glycine reversible transport via proton symport
   H+ extracellular [extracellular space] + Glycine extracellular [extracellular space] ⇌ Glycine cytosol [cytosol] + H+ cytosol [cytosol]
   Genes: 206358

20. ammonia transport via proton antiport
   Ammonium cytosol [cytosol] + H+ extracellular [extracellular space] ⇌ Ammonium extracellular [extracellular space] + H+ cytosol [cytosol]
   Genes: 6005 or 57127

21. Proton diffusion
   H+ extracellular [extracellular space] ⇌ H+ cytosol [cytosol]

22. Na+/K+ exchanging ATPase, EC 3.6.3.9
   2 potassium extracellular [extracellular space] + 3 Sodium cytosol [cytosol] + ATP cytosol [cytosol] + H2O cytosol [cytosol] → ADP cytosol [cytosol] + Phosphate cytosol [cytosol] + H+ cytosol [cytosol] + 2 potassium cytosol [cytosol] + 3 Sodium extracellular [extracellular space]
   Genes: (481 and 478) or (477 and 23439) or (476 and 483) or (481 and 480) or (482 and 478) or (482 and 476) or (482 and 477) or (481 and 476) or (23439 and 476) or (23439 and 480) or (481 and 477)

23. Glutamate transport via Na, H symport and K antiport
   L-Glutamate extracellular [extracellular space] + 3 Sodium extracellular [extracellular space] + H+ extracellular [extracellular space] + potassium cytosol [cytosol] → potassium extracellular [extracellular space] + 3 Sodium cytosol [cytosol] + H+ cytosol [cytosol] + L-Glutamate cytosol [cytosol]
   Genes: 6505

24. L-cystine/L-glutamate exchanger
   L-Cystine extracellular [extracellular space] + L-Glutamate cytosol [cytosol] → L-Glutamate extracellular [extracellular space] + L-Cystine cytosol [cytosol]
   Genes: 6520 and 23657

25. Seratonin reversible transport in via sodium symport/potassium antiport (1:2)
   Serotonin extracellular [extracellular space] + 2 Sodium extracellular [extracellular space] + 2 potassium cytosol [cytosol] ⇌ 2 potassium extracellular [extracellular space] + Serotonin cytosol [cytosol] + 2 Sodium cytosol [cytosol]
   Genes: 6532

26. choline, sodium cotransport
   Sodium extracellular [extracellular space] + Choline extracellular [extracellular space] ⇌ Choline cytosol [cytosol] + Sodium cytosol [cytosol]
   Genes: 60482

27. Choline uniport
   Choline extracellular [extracellular space] ⇌ Choline cytosol [cytosol]
   Genes: 6584 or 6582

28. citrate transport via sodium symport
   Citrate extracellular [extracellular space] + 2 Sodium extracellular [extracellular space] ⇌ 2 Sodium cytosol [cytosol] + Citrate cytosol [cytosol]
   Genes: 9058

29. citrate transport via sodium symport
   Citrate extracellular [extracellular space] + 4 Sodium extracellular [extracellular space] ⇌ Citrate cytosol [cytosol] + 4 Sodium cytosol [cytosol]
   Genes: 284111

30. Creatine transport (sodium symport) (2:1)
   2 Sodium extracellular [extracellular space] + Creatine extracellular [extracellular space] ⇌ Creatine cytosol [cytosol] + 2 Sodium cytosol [cytosol]
   Genes: 6537 or 6535

31. L-carnitine inward transport by Na+ symport
   Sodium extracellular [extracellular space] + L-Carnitine extracellular [extracellular space] ⇌ Sodium cytosol [cytosol] + L-Carnitine cytosol [cytosol]
   Genes: 6584

32. L-carnitine reversible transport
   L-Carnitine extracellular [extracellular space] ⇌ L-Carnitine cytosol [cytosol]
   Genes: 6584

33. L-carnitine inward uniport
   L-Carnitine extracellular [extracellular space] ⇌ L-Carnitine cytosol [cytosol]
   Genes: 6583

34. fatty acid electroneutral transport
   Hexadecanoate (n-C16:0) cytosol [cytosol] + Sodium cytosol [cytosol] ⇌ Hexadecanoate (n-C16:0) extracellular [extracellular space] + Sodium extracellular [extracellular space]
   Genes: 11000 or 376497 or 10999

35. L-alanine/L-asparagine Na-dependent exchange (Asn-L in)
   Sodium extracellular [extracellular space] + L-Asparagine extracellular [extracellular space] + L-Alanine cytosol [cytosol] → L-Alanine extracellular [extracellular space] + Sodium cytosol [cytosol] + L-Asparagine cytosol [cytosol]
   Genes: 6510

36. L-alanine/glutamine reversible exchange
   L-Alanine extracellular [extracellular space] + L-Glutamine cytosol [cytosol] ⇌ L-Alanine cytosol [cytosol] + L-Glutamine extracellular [extracellular space]
   Genes: 6520 and 56301

37. L-Serine/Glutamine reversible exchange
   L-Glutamine cytosol [cytosol] + L-Serine extracellular [extracellular space] ⇌ L-Serine cytosol [cytosol] + L-Glutamine extracellular [extracellular space]
   Genes: 6520 and 56301

38. L-glutamine transport via diffusion
   L-Glutamine extracellular [extracellular space] ⇌ L-Glutamine cytosol [cytosol]

39. L-serine/L-asparagine Na-dependent exchange (Asn-L in)
   L-Serine cytosol [cytosol] + Sodium extracellular [extracellular space] + L-Asparagine extracellular [extracellular space] → L-Serine extracellular [extracellular space] + Sodium cytosol [cytosol] + L-Asparagine cytosol [cytosol]
   Genes: 6510

40. fatty acid electroneutral transport
   octadecenoate (n-C18:1) cytosol [cytosol] + Sodium cytosol [cytosol] ⇌ octadecenoate (n-C18:1) extracellular [extracellular space] + Sodium extracellular [extracellular space]
   Genes: 376497

41. fatty acid electroneutral transport
   octadecanoate (n-C18:0) cytosol [cytosol] + Sodium cytosol [cytosol] ⇌ Sodium extracellular [extracellular space] + octadecanoate (n-C18:0) extracellular [extracellular space]
   Genes: 376497

42. fatty acid electroneutral transport
   arachidonic acid cytosol [cytosol] + Sodium cytosol [cytosol] ⇌ arachidonic acid extracellular [extracellular space] + Sodium extracellular [extracellular space]
   Genes: 10998

43. fatty acid transport via diffusion
   arachidonic acid extracellular [extracellular space] ⇌ arachidonic acid cytosol [cytosol]

44. D-fructose transport  via sodium cotransport
   Sodium extracellular [extracellular space] + D-Fructose extracellular [extracellular space] ⇌ Sodium cytosol [cytosol] + D-Fructose cytosol [cytosol]
   Genes: 200010

45. D-fructose transport in via uniport
   D-Fructose extracellular [extracellular space] ⇌ D-Fructose cytosol [cytosol]
   Genes: 155184 or 6514 or 66035 or 29988 or 6518

46. Betaine transport (sodium symport) (2:1)
   2 Sodium extracellular [extracellular space] + Glycine betaine extracellular [extracellular space] ⇌ Glycine betaine cytosol [cytosol] + 2 Sodium cytosol [cytosol]
   Genes: 6539

47. L-isoleucine transport in via sodium symport
   L-Isoleucine extracellular [extracellular space] + Sodium extracellular [extracellular space] ⇌ L-Isoleucine cytosol [cytosol] + Sodium cytosol [cytosol]
   Genes: 11254

48. L-isoleucine transport via diffusion (extracellular to cytosol)
   L-Isoleucine extracellular [extracellular space] ⇌ L-Isoleucine cytosol [cytosol]
   Genes: 8501 or 124935

49. inositol transport via sodium symport
   myo-Inositol extracellular [extracellular space] + Sodium extracellular [extracellular space] ⇌ myo-Inositol cytosol [cytosol] + Sodium cytosol [cytosol]
   Genes: 6526

50. inositol transport via sodium symport
   myo-Inositol extracellular [extracellular space] + 2 Sodium extracellular [extracellular space] ⇌ 2 Sodium cytosol [cytosol] + myo-Inositol cytosol [cytosol]
   Genes: 115584

51. L-leucine transport in via sodium symport
   L-Leucine extracellular [extracellular space] + Sodium extracellular [extracellular space] ⇌ L-Leucine cytosol [cytosol] + Sodium cytosol [cytosol]
   Genes: 6520 or 6541

52. Methionine/Leucine exchange (Met in)
   L-Methionine extracellular [extracellular space] + L-Leucine cytosol [cytosol] ⇌ L-Methionine cytosol [cytosol] + L-Leucine extracellular [extracellular space]
   Genes: 6520 and 8140

53. L-methionine transport in via sodium symport
   L-Methionine extracellular [extracellular space] + Sodium extracellular [extracellular space] ⇌ L-Methionine cytosol [cytosol] + Sodium cytosol [cytosol]
   Genes: 6584 or 81539 or 11254 or 54407

54. L-methionine transport via diffusion (extracellular to cytosol)
   L-Methionine extracellular [extracellular space] ⇌ L-Methionine cytosol [cytosol]
   Genes: 8501 or 124935

55. L-phenylalanine transport in via sodium symport
   L-Phenylalanine extracellular [extracellular space] + Sodium extracellular [extracellular space] ⇌ L-Phenylalanine cytosol [cytosol] + Sodium cytosol [cytosol]
   Genes: 6541

56. Proline transport (sodium symport) (2:1)
   2 Sodium extracellular [extracellular space] + L-Proline extracellular [extracellular space] ⇌ L-Proline cytosol [cytosol] + 2 Sodium cytosol [cytosol]
   Genes: 6534

57. sulfate transport via sodium symport
   Sulfate extracellular [extracellular space] + 2 Sodium extracellular [extracellular space] ⇌ Sulfate cytosol [cytosol] + 2 Sodium cytosol [cytosol]
   Genes: 26266

58. sulfate transport via sodium symport
   3 Sodium extracellular [extracellular space] + Sulfate extracellular [extracellular space] ⇌ Sulfate cytosol [cytosol] + 3 Sodium cytosol [cytosol]
   Genes: 6561

59. succinate transport via sodium symport
   2 Sodium extracellular [extracellular space] + Succinate extracellular [extracellular space] ⇌ Succinate cytosol [cytosol] + 2 Sodium cytosol [cytosol]
   Genes: 9058

60. succinate transport via sodium symport
   3 Sodium extracellular [extracellular space] + Succinate extracellular [extracellular space] ⇌ Succinate cytosol [cytosol] + 3 Sodium cytosol [cytosol]
   Genes: 64849

61. L-tryptophan transport in via sodium symport
   Sodium extracellular [extracellular space] + L-Tryptophan extracellular [extracellular space] ⇌ Sodium cytosol [cytosol] + L-Tryptophan cytosol [cytosol]
   Genes: 11254

62. thiosulfate transport via sodium symport
   Thiosulfate extracellular [extracellular space] + 3 Sodium extracellular [extracellular space] ⇌ Thiosulfate cytosol [cytosol] + 3 Sodium cytosol [cytosol]
   Genes: 6561

63. L-tyrosine transport in via sodium symport
   L-Tyrosine extracellular [extracellular space] + Sodium extracellular [extracellular space] ⇌ Sodium cytosol [cytosol] + L-Tyrosine cytosol [cytosol]
   Genes: 11254

64. uridine transport in via sodium symport
   Uridine extracellular [extracellular space] + Sodium extracellular [extracellular space] ⇌ Uridine cytosol [cytosol] + Sodium cytosol [cytosol]
   Genes: 9153 or 9154 or 64078

65. uridine transport in via sodium symport (1:2)
   Uridine extracellular [extracellular space] + 2 Sodium extracellular [extracellular space] ⇌ Uridine cytosol [cytosol] + 2 Sodium cytosol [cytosol]
   Genes: 64078

66. L-valine transport in via sodium symport
   Sodium extracellular [extracellular space] + L-Valine extracellular [extracellular space] ⇌ L-Valine cytosol [cytosol] + Sodium cytosol [cytosol]
   Genes: 11254

67. phosphate transport in/out via two Na+ symporter
   Phosphate extracellular [extracellular space] + 2 Sodium extracellular [extracellular space] ⇌ 2 Sodium cytosol [cytosol] + Phosphate cytosol [cytosol]
   Genes: 142680

68. L-valine transport via diffusion (extracellular to cytosol)
   L-Valine extracellular [extracellular space] ⇌ L-Valine cytosol [cytosol]
   Genes: 8501 or 124935

69. uridine facilated transport in cytosol
   Uridine extracellular [extracellular space] ⇌ Uridine cytosol [cytosol]
   Genes: 2030

70. L-tyrosine transport
   L-Tyrosine extracellular [extracellular space] ⇌ L-Tyrosine cytosol [cytosol]
   Genes: 117247

71. L-tryptophan transport
   L-Tryptophan extracellular [extracellular space] ⇌ L-Tryptophan cytosol [cytosol]
   Genes: 117247

72. L-phenylalanine transport via diffusion (extracellular to cytosol)
   L-Phenylalanine extracellular [extracellular space] ⇌ L-Phenylalanine cytosol [cytosol]
   Genes: 124935 or 117247

73. L-histidine transport in via sodium symport
   L-Histidine extracellular [extracellular space] + Sodium extracellular [extracellular space] → L-Histidine cytosol [cytosol] + Sodium cytosol [cytosol]
   Genes: 11254 or 54407

74. L-lysine transport in via sodium symport
   L-Lysine extracellular [extracellular space] + Sodium extracellular [extracellular space] → Sodium cytosol [cytosol] + L-Lysine cytosol [cytosol]
   Genes: 6584 or 11254

75. thymidine transport in via sodium symport
   Thymidine extracellular [extracellular space] + Sodium extracellular [extracellular space] → Thymidine cytosol [cytosol] + Sodium cytosol [cytosol]
   Genes: 9154 or 64078

76. thymidine transport (1:2 Na/Thymd cotransport)
   Thymidine extracellular [extracellular space] + 2 Sodium extracellular [extracellular space] → 2 Sodium cytosol [cytosol] + Thymidine cytosol [cytosol]
   Genes: 64078

77. fatty acid transport via diffusion
   octadecanoate (n-C18:0) extracellular [extracellular space] ⇌ octadecanoate (n-C18:0) cytosol [cytosol]

78. fatty acid transport via diffusion
   octadecenoate (n-C18:1) extracellular [extracellular space] ⇌ octadecenoate (n-C18:1) cytosol [cytosol]

79. adenine reversible transport, cytosol
   Adenine extracellular [extracellular space] ⇌ Adenine cytosol [cytosol]
   Genes: 3177

80. adenosine facilated transport in cytosol
   Adenosine extracellular [extracellular space] ⇌ Adenosine cytosol [cytosol]
   Genes: 2030

81. Adrenaline secretion via secretory vesicle (ATP driven)
   2 ATP cytosol [cytosol] + 3 Adrenaline cytosol [cytosol] + 2 H2O cytosol [cytosol] → 2 ADP cytosol [cytosol] + 2 Phosphate cytosol [cytosol] + 2 H+ cytosol [cytosol] + 3 Adrenaline extracellular [extracellular space]
   Genes: 6571

82. L-arginine transport via diffusion (extracellular to cytosol)
   L-Arginine extracellular [extracellular space] ⇌ L-Arginine cytosol [cytosol]
   Genes: 6541

83. Ca ATPase
   ATP cytosol [cytosol] + H2O cytosol [cytosol] + 2 Calcium cytosol [cytosol] → 2 Calcium extracellular [extracellular space] + ADP cytosol [cytosol] + Phosphate cytosol [cytosol] + H+ extracellular [extracellular space]
   Genes: 490 or 493

84. cGMP transport (ATP-dependent)
   ATP cytosol [cytosol] + 3',5'-Cyclic GMP cytosol [cytosol] + H2O cytosol [cytosol] → 3',5'-Cyclic GMP extracellular [extracellular space] + ADP cytosol [cytosol] + Phosphate cytosol [cytosol] + H+ cytosol [cytosol]
   Genes: 10257 or 10057

85. CO2 transporter via diffusion
   CO2 extracellular [extracellular space] ⇌ CO2 cytosol [cytosol]

86. CO transporter via diffusion
   Carbon monoxide cytosol [cytosol] ⇌ Carbon monoxide extracellular [extracellular space]

87. Cyanide transport via diffusion (extracellular to cytosol)
   Hydrogen cyanide extracellular [extracellular space] ⇌ Hydrogen cyanide cytosol [cytosol]

88. cytidine facilated transport in cytosol
   Cytidine extracellular [extracellular space] ⇌ Cytidine cytosol [cytosol]
   Genes: 2030

89. dehydroascorbate transport (uniport)
   Dehydroascorbate extracellular [extracellular space] ⇌ Dehydroascorbate cytosol [cytosol]
   Genes: 6515

90. Dopamine 3-0-sulfate transport (diffusion)
   Dopamine 3-O-sulfate cytosol [cytosol] → Dopamine 3-O-sulfate extracellular [extracellular space]

91. Dopamine secretion via secretory vesicle (ATP driven)
   2 ATP cytosol [cytosol] + 3 Dopamine cytosol [cytosol] + 2 H2O cytosol [cytosol] → 2 ADP cytosol [cytosol] + 2 Phosphate cytosol [cytosol] + 3 Dopamine extracellular [extracellular space] + 2 H+ cytosol [cytosol]
   Genes: 6571

92. iron (II) transport
   Fe2+ extracellular [extracellular space] → Fe2+ cytosol [cytosol]

93. galactose transport (uniport)
   D-Galactose extracellular [extracellular space] ⇌ D-Galactose cytosol [cytosol]
   Genes: 6515

94. glucose transport (uniport)
   D-Glucose extracellular [extracellular space] ⇌ D-Glucose cytosol [cytosol]
   Genes: 144195 or 56606 or 11182 or 6515

95. guanosine facilated transport in cytosol
   Guanosine extracellular [extracellular space] ⇌ Guanosine cytosol [cytosol]
   Genes: 2030

96. hydrogen peroxide transport via diffusion
   Hydrogen peroxide extracellular [extracellular space] ⇌ Hydrogen peroxide cytosol [cytosol]

97. Histamine secretion via secretory vesicle (ATP driven)
   3 Histamine cytosol [cytosol] + 2 ATP cytosol [cytosol] + 2 H2O cytosol [cytosol] → 2 ADP cytosol [cytosol] + 2 Phosphate cytosol [cytosol] + 3 Histamine extracellular [extracellular space] + 2 H+ cytosol [cytosol]
   Genes: 6571

98. L-histidine transport via diffusion (extracellular to cytosol)
   L-Histidine extracellular [extracellular space] → L-Histidine cytosol [cytosol]
   Genes: 55089

99. hydroxyphenylacetate transport via diffusion
   4-Hydroxyphenylacetate cytosol [cytosol] ⇌ 4-Hydroxyphenylacetate extracellular [extracellular space]

100. Hypoxanthine transport
   Hypoxanthine extracellular [extracellular space] ⇌ Hypoxanthine cytosol [cytosol]
   Genes: 3177

101. leukotrieneF4 transmembrane (homo sapiens) transport
   leukotriene F4 extracellular [extracellular space] ⇌ leukotriene F4 cytosol [cytosol]

102. Linoleic acid (n-C18:2) transport in via diffusion
   linoleic acid (all cis C18:2) n-6 extracellular [extracellular space] ⇌ linoleic acid (all cis C18:2) n-6 cytosol [cytosol]

103. L-lysine transport via diffusion (extracellular to cytosol)
   L-Lysine extracellular [extracellular space] → L-Lysine cytosol [cytosol]
   Genes: 6541

104. NO transport (diffusion)
   Nitric oxide extracellular [extracellular space] ⇌ Nitric oxide cytosol [cytosol]

105. norepinephrine sulfate transport (diffusion)
   Sulfate derivative of norepinephrine cytosol [cytosol] → Sulfate derivative of norepinephrine extracellular [extracellular space]

106. superoxide anion transport via diffusion (extracellular)
   Superoxide anion cytosol [cytosol] ⇌ Superoxide anion extracellular [extracellular space]

107. o2 transport (diffusion)
   O2 extracellular [extracellular space] ⇌ O2 cytosol [cytosol]

108. ornithine transport via diffusion (extracellular to cytosol)
   Ornithine extracellular [extracellular space] → Ornithine cytosol [cytosol]
   Genes: 6541

109. PHEACGLN extracellular transport via diffusion
   alpha-N-Phenylacetyl-L-glutamine cytosol [cytosol] ⇌ alpha-N-Phenylacetyl-L-glutamine extracellular [extracellular space]

110. heme transport
   Protoheme extracellular [extracellular space] ⇌ Protoheme cytosol [cytosol]
   Genes: 113235

111. sphingosylphosphorylcholine transport (diffusion)
   sphingosylphosphorylcholine (homo sapiens) cytosol [cytosol] ⇌ sphingosylphosphorylcholine (homo sapiens) extracellular [extracellular space]

112. sphingosine-1-phosphate transport
   Sphingosine 1-phosphate cytosol [cytosol] ⇌ Sphingosine 1-phosphate extracellular [extracellular space]

113. Thiocyanate transport via diffusion (cytosol to extracellular)
   Thiocyanate cytosol [cytosol] → Thiocyanate extracellular [extracellular space]

114. thymd transport
   Thymidine extracellular [extracellular space] → Thymidine cytosol [cytosol]
   Genes: 2030

115. thymine reversible transport via facilated diffusion
   Thymine extracellular [extracellular space] ⇌ Thymine cytosol [cytosol]
   Genes: 3177

116. thromboxane A2 transport
   Thromboxane A2 extracellular [extracellular space] ⇌ Thromboxane A2 cytosol [cytosol]

117. Tyramine O-sulfate transport (diffusion)
   Tyramine O-sulfate cytosol [cytosol] → Tyramine O-sulfate extracellular [extracellular space]

118. urate export from cytosol
   Urate cytosol [cytosol] ⇌ Urate extracellular [extracellular space]

119. uracil transport via facilated diffusion
   Uracil extracellular [extracellular space] ⇌ Uracil cytosol [cytosol]
   Genes: 3177

120. Urea transport via facilitate diffusion
   Urea extracellular [extracellular space] ⇌ Urea cytosol [cytosol]
   Genes: 6528 or 8170 or 6563 or 6523

121. urea, water cotransport
   Urea extracellular [extracellular space] + H2O extracellular [extracellular space] ⇌ H2O cytosol [cytosol] + Urea cytosol [cytosol]
   Genes: 6523

122. 1-Alkyl 2-Acteylglycerol 3-Phosphocholine Transport, Vescicular
   1-alkyl 2-acteylglycerol 3-phosphocholine (homo sapiens) extracellular [extracellular space] → 1-alkyl 2-acteylglycerol 3-phosphocholine (homo sapiens) cytosol [cytosol]

123. AMPt
   AMP extracellular [extracellular space] ⇌ AMP cytosol [cytosol]

124. H2O transport via diffusion
   H2O extracellular [extracellular space] ⇌ H2O cytosol [cytosol]
   Genes: 6523